ADGRF2P (Homo sapiens): relations recorded in Comparative Toxicogenomics Database
Gene-to-gene relations here were derived automatically, often by joining two papers through a shared chemical. They need not mean that one gene acts on the other.

ADGRF2P is affected by Arsenic [PMID 25304211]; CGP 52608 [PMID 28238834]; Resveratrol [PMID 26667767]; aristolochic acid A [PMID 33212167]; benzo[a]pyrene [PMID 27901495]; bisphenol A [PMID 31601247]; fulvestrant [PMID 31601247]; lipopolysaccharide [PMID 26667767].
ADGRF2P is in a complex with RORA.